TPP regulon
Lactobacillus salivarius subsp. salivarius UCC118, RegPrecise 3

Biological process: Thiamine biosynthesis
Effector: Thiamine pyrophosphate
Regulator family: RF00059
Regulog: TPP - Lactobacillaceae
Regulator type: RNA regulatory element
Size: 1 genes in 1 operons
Method: comparative genomics reconstruction; positions are relative to the first gene's start codon

Regulated operons:
Operon thiT
  Element: ACTAGCACAAGGGGA... at -175 (score 65.9)
  thiT (LSL_1668): Core component YuaJ of predicted thiamin ECF transporter
